indole degradation to anthranil and anthranilate

Source: MetaCyc pathway diagram

Identifier: PWY-7430

Processes:
1. indole + O2 => 2-formylaminobenzaldehyde
   catalysed by: indole 2,3-dioxygenase (needs or is activated by FAD, Cu2+) (inhibited by atabrine); indole 2,3-dioxygenase; indole 2,3-dioxygenase (needs or is activated by FAD, Cu2+) (inhibited by diethyldithiocarbamate, atabrine)
2. 2-formylaminobenzaldehyde + H2O => H+ + formate + O-aminobenzaldehyde
3. NADPH + O-aminobenzaldehyde + O2 => anthranilate + NADP+ + H2O
4. O-aminobenzaldehyde + NADPH + O2 + H+ => anthranil + NADP+ + 2 H2O
